Relations of Homo sapiens THAP11 in Comparative Toxicogenomics Database, through Pathway Commons
Pathway Commons computed the links between genes from records about chemicals. Many just mean that two genes share a chemical or a treatment in the cited papers.

THAP11 has its expression controlled by INS [PMID 28628672].
THAP11 is affected by 3-isobutyl-1-methyl-7H-xanthine [PMID 28628672]; Arsenic [PMID 18414638]; CGP 52608 [PMID 28238834]; N(alpha)-methyl-L-tryptophan [PMID 31054353]; Resveratrol [PMID 23557933]; Selenium [PMID 19244175]; all-trans-retinoic acid [PMID 33167477]; atrazine [PMID 22378314]; benzo[a]pyrene [PMID 27901495]; bisphenol F [PMID 28628672]; cyclosporin A [PMID 25562108]; dexamethasone [PMID 28628672]; diuron [PMID 35967413]; doxorubicin [PMID 29803840]; ethanol [PMID 29432896]; glycidyl methacrylate [PMID 36641056]; indometacin [PMID 28628672]; leflunomide [PMID 28988120]; methotrexate [PMID 24449571]; sunitinib [PMID 31533062]; thapsigargin [PMID 29453283]; valproic acid [PMID 29154799].
THAP11 is in a complex with RORA.